Pathway figure: Interaction network generated by the STRING database with identification of functional clusters from CIPC
Paper: Evaluation of the Circadian Rhythm Component Cipc (Clock-Interacting Pacemaker) in Leukemogenesis: A Literature Review and Bioinformatics Approach. Leidivan Sousa da Cunha, et al. Clocks Sleep. 2025 Sep;7(3). PMC12285964, F3
Text mining of the figure suggests these Homo sapiens genes: CLEC7A, CLEC4A, CLECL1, LAMP3, SGSM3, CD209, PRSS16, CD207, YY1AP1, RAP1A, NCR2, XCR1, CCM2L, HEG1, STK25, LGALSL, CCM2, PDCD10, ITGB1BP1, MAP3K3, KRIT1, TLNRD1, ZNF24, UFSP2, BBX, ANKIB1, CD302, CLEC4C, MIB1, ZMYM4, ZNF770, RORC, CHKA, ALAS1, SIM2, LY75, NR1H3, CIPC, APOC3, KRTAP4-2, ZBTB46, KLF15, NCOA3, RACK1, HIF1A, NR1H4, PRKCA, BHLHE40, CREBBP, SAGE1, HDAC1, NR1D2, DBT, F7, ID2, RORA, PPARA, SERPINE1, ZMYM2, GSK3B, MPPE1, CLEC9A, BCAM, KRTAP10-9, PRSS50, NR1H2, BHLHE41, NR3C1, CSNK1D, NCOA1, RXRA, CRY1, MTNR1A, WDR76, CTAG1B, KDM1A, NCOR1, PSMB11, NCOA2, CSNK1E, NRIP1, RORB, TIMELESS, BTRC, NMNAT1, HIF3A, PER2, HCRT, CLOCK, PER3, NPAS4, EP300, HDAC3, SSTR4, RXRG, FXR2, TEF, RARA, IQSEC3, RCOR1, CREB1, NPAS2, RAI1, NFIL3, PPARG, FBXW11, USF1, HRH3, AHR, KAT2B, PROSER1, SIRT6, AHRR, PASD1, PER1, SIRT1, USP48, NAMPT, KDM5A, VIPR2, FBXL3, CLIC4, HIVEP2, AVP, ARNT2, FBXL15, LONRF3, MTNR1B, CIART, NPAS1, ASMT, SSTR2, WEE1, CSNK2B, AIG1, ARNT, SLC25A45, DBP, C11orf71, EFCAB12, NR1D1, AANAT, CRY2, PLEKHF1, THRA, SLC16A8, EPAS1, SYT10, EZH2, HLF, KMT2A, TIPIN, SMCO2, NOCT, VIP, OPN4

Caption: Interaction network generated by the STRING database with identification of functional clusters from CIPC. Legend: Interaction generated by the STRING database from 169 genes correlated with CIPC. These interactions are derived from databases and experimental data, as well as predicted interactions. A network analysis was performed from this network to identify the main clusters involved in the CIPC pathways
